# EP300 (EP300 lysine acetyltransferase) (part 1 of 2)

Organism: Homo sapiens
Source: CollecTRI2
Regulator class: transcription cofactor
Content: signed links from curated resources and from text mining of abstracts (ExTRI2); counts in brackets are statements of an increase or a decrease

Activated targets (586):
- ABCB1: ExTRI2, TRRUST (4 up, 2 down); PMID 22154511, 20856196, 30317630, 9632821, 22320423, 19047049, 20037778, 17452336
- ABCB6: ExTRI2; PMID 37913733
- ABCC1: ExTRI2; PMID 35205642
- ABCC10: ExTRI2 (2 up, 0 down); PMID 35205642
- ACACA: ExTRI2; PMID 33922983, 22279139
- ACE2: ExTRI2; PMID 37410700, 35231079, 34127970
- ACTA1: ExTRI2; PMID 27756878, 30119248
- ACTB: ExTRI2; PMID 9242676
- ADAMTS4: ExTRI2; PMID 36947308
- AFP: ExTRI2; PMID 36551548
- AGT: ExTRI2 (2 up, 0 down); PMID 14726487, 11923478
- AKT1: ExTRI2 (2 up, 0 down); PMID 31660072, 32398948
- ALAS1: ExTRI2; PMID 12433930
- ALAS2: ExTRI2 (2 up, 0 down); PMID 16904069
- ALB: ExTRI2, TFactS (6 up, 0 down); PMID 15598887
- ALDH3A1: ExTRI2, NTNU Curated (4 up, 0 down); PMID 18436815
- ALKBH5: ExTRI2; PMID 33428593
- ALOX12: ExTRI2 (5 up, 0 down); PMID 16478997, 18590721
- ALOX15: ExTRI2, TRRUST, SIGNOR (9 up, 0 down); PMID 12517954, 11509556, 29235036, 18799463, 35721535
- ALPP: ExTRI2; PMID 25288362
- ALX1: ExTRI2; PMID 12929931, 36690674
- AMELX: ExTRI2; PMID 28955974
- AMH: ExTRI2 (2 up, 0 down); PMID 30060157
- APAF1: ExTRI2; PMID 26183023
- APEX1: ExTRI2; PMID 24416428
- API5: ExTRI2; PMID 34385547
- APOA1: ExTRI2 (2 up, 0 down); PMID 34904415
- APOC3: ExTRI2; PMID 17108118
- AQP2: ExTRI2; PMID 28973931
- AQP5: ExTRI2; PMID 28615712
- AR: ExTRI2 (22 up, 0 down); PMID 24480624, 12384515, 14633682, 23359208, 15123687, 16434977, 18497079, 29786798 and 12 more
- ARG1: ExTRI2 (4 up, 1 down); PMID 37190036, 36301341, 30943407, 37033967
- ATF2: ExTRI2 (3 up, 0 down); PMID 16179804, 10327051, 33178766
- ATF4: ExTRI2 (3 up, 0 down); PMID 16219772, 20580702
- ATG12: ExTRI2; PMID 19124466
- ATG5: ExTRI2; PMID 19124466
- ATG7: ExTRI2; PMID 24591579, 19124466
- ATP2A3: ExTRI2; PMID 31173924
- AXIN1: ExTRI2; PMID 22761862
- AXL: ExTRI2; PMID 35740998
- B2M: ExTRI2; PMID 11673530
- BACE1: ExTRI2; PMID 25051175
- BAK1: ExTRI2; PMID 37547633
- BAX: ExTRI2 (6 up, 3 down); PMID 31074088, 36425530, 34461288, 29416718, 30454890, 18034190, 33613771, 11928223 and 1 more
- BBC3: ExTRI2 (5 up, 2 down); PMID 15123817, 23916609, 34461288, 22266186, 27452519, 31307234, 28757384, 36688959
- BCL2: ExTRI2 (6 up, 3 down); PMID 28341962, 15235941, 14975762, 29706626, 36853387, 26247921, 22164193, 29317678 and 2 more
- BCL2A1: ExTRI2; PMID 36853387, 16926151, 12665576
- BCL2L2: ExTRI2; PMID 36853387
- BCL6: ExTRI2; PMID 25088465
- BDNF: ExTRI2 (3 up, 0 down); PMID 33106599, 27739595, 37499345, 38043834
- BGLAP: ExTRI2 (3 up, 2 down); PMID 12697832, 25007265, 37979214, 18410224
- BLNK: ExTRI2; PMID 21357426
- BMAL1: ExTRI2 (2 up, 0 down); PMID 14645221, 29217191
- BMF: ExTRI2; PMID 25321483
- BMI1: ExTRI2; PMID 24648416, 29923177
- BMP2: ExTRI2 (2 up, 0 down); PMID 22504529
- BRAF (B-Raf proto-oncogene, serine/threonine kinase): ExTRI2; PMID 35045286
- BRCA1: ExTRI2, TRRUST (8 up, 1 down); PMID 23353771, 23285190, 25803638, 24586743, 18377656, 20364308, 16229810, 30414852 and 1 more
- BRCA2 (BRCA2 DNA repair associated): ExTRI2 (2 up, 0 down); PMID 37163075, 25803638, 18765668
- BTLA: ExTRI2; PMID 27903646
- CAPN1: ExTRI2; PMID 25904072
- CAPN2: ExTRI2; PMID 25904072
- CASP1: ExTRI2; PMID 30409904
- CAT: ExTRI2 (2 up, 0 down); PMID 37372035, 10066817
- CAV3: ExTRI2, SIGNOR (3 up, 0 down); PMID 15199055
- CCAR1: ExTRI2; PMID 36932387
- CCL11: ExTRI2; PMID 18714023
- CCL2: ExTRI2 (8 up, 1 down); PMID 28407300, 33159815, 33431788, 21372295, 35911694, 37524875, 28113136, 26247921
- CCL20: ExTRI2; PMID 22319003
- CCL5: ExTRI2 (2 up, 0 down); PMID 37342906, 17074812
- CCL7: ExTRI2; PMID 37524875
- CCN2: ExTRI2 (7 up, 0 down); PMID 34011384, 31004519, 31637729, 19385047, 22329991, 22918238, 25446993
- CCN4: ExTRI2 (2 up, 0 down); PMID 23316072, 33394970
- CCNA2: ExTRI2; PMID 8642699
- CCNB1: ExTRI2 (6 up, 0 down); PMID 12586340, 33299327, 33980911
- CCND1: ExTRI2, TRRUST (17 up, 4 down); PMID 20101207, 10567390, 18378678, 18509338, 29069825, 18472397, 33077976, 29784880 and 10 more
- CCNE1: ExTRI2, TRRUST; PMID 12414652, 22113303
- CCNL2: ExTRI2; PMID 17409453
- CD109: ExTRI2; PMID 37661780
- CD19: ExTRI2; PMID 21357426
- CD274: ExTRI2 (8 up, 3 down); PMID 31678303, 30066852, 37606530, 32203167, 36456744, 30135206, 34616736, 36932387 and 1 more
- CD40: ExTRI2 (2 up, 0 down); PMID 17114447, 30902546, 20006573
- CD44: ExTRI2 (2 up, 0 down); PMID 30988101
- CD59 (CD59 molecule (CD59 blood group)): ExTRI2; PMID 24338025
- CDC42: ExTRI2; PMID 37983727
- CDCP1: ExTRI2 (3 up, 0 down); PMID 35513563
- CDH5: ExTRI2 (2 up, 0 down); PMID 25746323
- CDK1: ExTRI2 (2 up, 0 down); PMID 33980911, 9872326
- CDK2: ExTRI2 (2 up, 0 down); PMID 35835332, 31551335
- CDKN1A: ExTRI2, TRRUST, GOA, NTNU Curated (55 up, 4 down); PMID 21245169, 21858218, 22000024, 10362258, 15509808, 20084294, 20123734, 9070653 and 52 more
- CDKN2A: ExTRI2 (7 up, 0 down); PMID 17906698, 21967847, 21896275, 34456628, 19269967
- CDKN2B (cyclin dependent kinase inhibitor 2B): ExTRI2, TRRUST (3 up, 0 down); PMID 19419955, 22000024, 9843571, 31724223, 19056724
- CDX1: ExTRI2; PMID 12446687
- CEBPA: ExTRI2 (5 up, 0 down); PMID 28640877, 24216764, 21521687, 25683718, 26100016, 21680747, 16440369
- CEBPB: ExTRI2 (8 up, 1 down); PMID 30705122, 19690170, 28476645, 9343424, 24216764, 35008207, 33958723, 33355181
- CEBPD: ExTRI2; PMID 17471507, 17965828
- CGA (glycoprotein hormones, alpha polypeptide): ExTRI2; PMID 8891337
- CHAT: ExTRI2; PMID 10207071
- CHCHD2 (coiled-coil-helix-coiled-coil-helix domain containing 2): ExTRI2; PMID 33685516
- CHEK1: ExTRI2; PMID 34168220, 17272271
- CIITA: ExTRI2; PMID 11431425
- CISH: ExTRI2; PMID 25088465
- CLCF1 (cardiotrophin like cytokine factor 1): ExTRI2; PMID 27903646
- CLDN5 (claudin 5): ExTRI2; PMID 30892142
- CLOCK: ExTRI2; PMID 14645221
- COL11A2: ExTRI2; PMID 16734381
- COL1A2: ExTRI2, TRRUST, TFactS (19 up, 4 down); PMID 24058639, 19828133, 15345715, 35242497, 10918613, 14520013, 11134049, 14512876 and 7 more
- COL2A1: ExTRI2 (4 up, 0 down); PMID 12732631, 22215151, 19828133, 23873758, 25081415
- COL6A1: ExTRI2; PMID 33391546
- COMP: ExTRI2 (2 up, 0 down); PMID 17485346
- COMT: ExTRI2 (2 up, 0 down); PMID 24096006
- COX5B: ExTRI2; PMID 11118624
- CPOX: ExTRI2; PMID 38105946
- CPT1A: ExTRI2; PMID 37803002
- CPT1B: SIGNOR (2 up, 0 down); PMID 15199055
- CRABP1: ExTRI2, TRRUST (2 up, 0 down); PMID 18000064
- CREB1: ExTRI2 (3 up, 0 down); PMID 32712449, 10097092, 8663457, 23618903
- CRTC2: ExTRI2 (2 up, 0 down); PMID 18849969
- CRX: ExTRI2; PMID 10708567
- CSF2: ExTRI2; PMID 26750311
- CSN2: ExTRI2; PMID 12954634
- CSNK2A1: ExTRI2 (3 up, 0 down); PMID 37391010
- CSNK2B: ExTRI2; PMID 37020036
- CTLA4: ExTRI2; PMID 29150430
- CTNNB1: ExTRI2 (4 up, 1 down); PMID 15060161, 24530506, 19297328, 18595660, 35117188, 26347501
- CTSE: ExTRI2; PMID 15100295
- CTSL: ExTRI2 (6 up, 0 down); PMID 34253647
- CXCL10: ExTRI2; PMID 30382871, 35252945, 28855240, 35911694
- CXCL12: ExTRI2 (8 up, 0 down); PMID 36734208, 28072604, 29454793, 31751616, 29715476
- CXCL14: ExTRI2; PMID 33733587
- CXCL3: ExTRI2 (3 up, 0 down); PMID 37078828, 27194111
- CXCL5: ExTRI2; PMID 35283273
- CXCL6: ExTRI2; PMID 35660107
- CXCL8: ExTRI2, TRRUST (13 up, 1 down); PMID 19966855, 28428115, 30366000, 18501560, 12163591, 17158882, 31863766, 17317104 and 4 more
- CXCR4: ExTRI2; PMID 30563937, 28263313
- CYP11A1: ExTRI2 (2 up, 0 down); PMID 9468515, 11349124
- CYP1A1 (cytochrome P450 family 1 subfamily A member 1): ExTRI2 (4 up, 0 down); PMID 34403729, 19592671, 27041069, 19255421, 17707923, 18842620
- CYP1B1: ExTRI2, TRRUST; PMID 20631054, 34403729
- CYP3A4: ExTRI2 (2 up, 0 down); PMID 28546420, 36948264
- DAG1: ExTRI2; PMID 35330913
- DBP: ExTRI2 (3 up, 0 down); PMID 10364202
- DCT: ExTRI2 (2 up, 0 down); PMID 15892717
- DDR1: ExTRI2; PMID 30119248
- DDR2: ExTRI2; PMID 28754957
- DEFB4A (defensin beta 4A): ExTRI2; PMID 27162363
- DGAT1: ExTRI2; PMID 29024407
- DHRS4: ExTRI2; PMID 26864944
- DKK1: ExTRI2 (3 up, 0 down); PMID 20653953, 33172955, 33252038
- DLC1: ExTRI2 (2 up, 0 down); PMID 19116449
- DLD: ExTRI2; PMID 36572672
- DLG4: ExTRI2; PMID 24607903
- DLL4: ExTRI2; PMID 28536097
- DNAJB4: ExTRI2; PMID 17510411
- DNMT1: ExTRI2, TRRUST, TFactS (5 up, 1 down); PMID 19275888, 36273188, 14510503
- DNMT3B: ExTRI2; PMID 26667266
- DPP4: ExTRI2; PMID 37410700
- DRD2: ExTRI2; PMID 22375010
- DSP: ExTRI2; PMID 25288362
- DSPP: ExTRI2 (2 up, 1 down); PMID 25007265, 25288362
- DTX1: ExTRI2 (2 up, 0 down); PMID 31001470, 32179552
- DUSP1: ExTRI2 (3 up, 0 down); PMID 21060794, 18504304
- DUSP4: ExTRI2 (2 up, 0 down); PMID 31653682
- DUX4: ExTRI2; PMID 34642317
- E2F1: ExTRI2 (3 up, 0 down); PMID 15123636, 10675335, 23853093
- E2F3: ExTRI2; PMID 22814619
- EDN1: ExTRI2 (2 up, 0 down); PMID 19903865, 11278891, 12724418, 25377471, 28708138
- EFNB2: ExTRI2; PMID 26494468
- EGFR: ExTRI2 (6 up, 0 down); PMID 35957720, 35999564, 25996283, 35013116
- EGFR-AS1: ExTRI2; PMID 37257772
- EGR1: ExTRI2 (7 up, 3 down); PMID 21791614, 9806899, 35855613, 15225550, 24314118, 29511351
- EGR2: ExTRI2; PMID 24207025
- EGR3: ExTRI2; PMID 36849419
- EHMT2: ExTRI2; PMID 29449539
- EIF2AK1: ExTRI2, TRRUST (2 up, 0 down); PMID 19133234
- ELF3: ExTRI2 (2 up, 0 down); PMID 15075319
- ELK1: ExTRI2; PMID 32144235
- ELOVL3: ExTRI2; PMID 31154107
- ENO1: ExTRI2; PMID 29775581
- ENPP2: ExTRI2; PMID 37108194
- EPO: ExTRI2, TRRUST (10 up, 0 down); PMID 20368990, 22807441, 8917528, 9027736, 9510530
- ERBB2: ExTRI2, TRRUST (6 up, 4 down); PMID 9045619, 16786139, 10919667, 12112028
- ERCC1: ExTRI2; PMID 26384430, 22228707
- ERCC4: ExTRI2; PMID 22228707
- ERG: ExTRI2; PMID 22072553
- ERO1A: ExTRI2; PMID 37598403
- ERP29 (endoplasmic reticulum protein 29): ExTRI2 (2 up, 0 down); PMID 34572494
- ESR1: ExTRI2 (7 up, 2 down); PMID 16109739, 8799122, 12789259, 28887413, 11782371, 10747867, 24101509, 16497729 and 2 more
- ESR2: ExTRI2 (3 up, 0 down); PMID 27470296, 20859991, 10747867
- ETS1: ExTRI2 (3 up, 0 down); PMID 9528793, 15572696
- ETS2: ExTRI2; PMID 15572696
- ETV1: ExTRI2 (3 up, 0 down); PMID 12917345, 27633918, 14747462
- FABP4: ExTRI2; PMID 25446101, 11884404
- FAS: ExTRI2; PMID 31680958
- FASLG (Fas ligand): ExTRI2 (8 up, 0 down); PMID 26914743, 20203265, 30546087, 32991875, 30214631, 24899502, 31680958
- FASN: ExTRI2 (3 up, 2 down); PMID 26934656, 37984123, 37801083, 30473486, 33922983
- FBXW7: ExTRI2; PMID 33431788
- FCGR1A: ExTRI2; PMID 12130529
- FCGRT: ExTRI2; PMID 18566411
- FGF1: ExTRI2; PMID 16672693
- FGF2: ExTRI2; PMID 31004519
- FGF4: ExTRI2 (5 up, 0 down); PMID 12488456, 15349837
- FH: ExTRI2 (2 up, 0 down); PMID 34572494
- FKBP5: ExTRI2; PMID 22891251
- FLI1 (Fli-1 proto-oncogene, ETS transcription factor): ExTRI2; PMID 34345016
- FLT3: ExTRI2; PMID 22072553
- FLT4: ExTRI2; PMID 23284731
- FN1: ExTRI2 (8 up, 2 down); PMID 17065349, 23643164, 25019513, 22357921, 30119248, 19903865, 22228707, 25446993 and 2 more
- FOLH1: ExTRI2; PMID 24939622
- FOS: ExTRI2 (9 up, 0 down); PMID 21292824, 19880750, 15860545, 17108118, 12445807, 16785536, 17129742, 7884879 and 2 more
- FOXA2: ExTRI2 (2 up, 0 down); PMID 12509444
- FOXM1 (forkhead box M1): ExTRI2 (4 up, 0 down); PMID 30910803, 24204899, 15024056
- FOXO1: ExTRI2 (6 up, 0 down); PMID 24379407, 33672754, 27132507, 18849969, 30546087
- FOXO3: ExTRI2 (5 up, 0 down); PMID 35907249, 26758684, 20564353
- FOXO4: ExTRI2; PMID 16012755
- FOXP3: ExTRI2 (5 up, 1 down); PMID 24835996, 34248973, 22896699, 25154413, 28503202
- FSTL1: ExTRI2 (3 up, 0 down); PMID 37655275
- FTMT: ExTRI2 (2 up, 0 down); PMID 10066817
- FZD3: ExTRI2; PMID 33221742
- G6PC1: ExTRI2 (2 up, 0 down); PMID 33672754
- GABARAPL1: ExTRI2; PMID 19124466
- GADD45A: ExTRI2; PMID 36425530, 11193045
- GAP43: ExTRI2 (2 up, 0 down); PMID 32323205, 35215230, 24607903
- GAS5: ExTRI2; PMID 34497757
- GATA2: ExTRI2; PMID 29035278, 15001660
- GATA3 (GATA binding protein 3): ExTRI2 (3 up, 0 down); PMID 28378055, 25154413
- GATA4 (GATA binding protein 4): ExTRI2 (7 up, 0 down); PMID 32042871, 24790981, 25101666, 30269375, 21034749, 16461841, 29590644, 24147056 and 1 more
- GATA6: ExTRI2; PMID 35536676
- GCG: ExTRI2 (3 up, 0 down); PMID 10506141
- GFAP: ExTRI2, TRRUST (7 up, 1 down); PMID 20414733, 20578042, 21304179, 34677001, 25613134
- GFI1: ExTRI2; PMID 33958723, 36165199
- GJA1 (gap junction protein alpha 1): ExTRI2 (2 up, 0 down); PMID 16652385, 25797917
- GLA: ExTRI2 (6 up, 1 down); PMID 14635047, 20016942, 15688346
- GLS: ExTRI2; PMID 28571744
- GPC3: ExTRI2; PMID 36551548
- GPX4: ExTRI2; PMID 37372035, 35768562, 33846793
- GREB1: ExTRI2, IntAct; PMID 25303530, 31744881, 30644358
- GSDMD: ExTRI2; PMID 34979900
- GSTM3: ExTRI2; PMID 30054830
- H6PD: ExTRI2 (3 up, 0 down); PMID 23125313
- HBB (hemoglobin subunit beta): ExTRI2 (2 up, 0 down); PMID 15998736, 9707565, 23607989, 11259590
- HCRT: ExTRI2; PMID 23625921
- HERPUD1: ExTRI2 (2 up, 0 down); PMID 34057287
- HES1: ExTRI2; PMID 16525728
- HES4: ExTRI2; PMID 32179552
- HES5: ExTRI2 (2 up, 0 down); PMID 14500836, 16525728
- HES6: ExTRI2; PMID 20609350
- HES7: ExTRI2; PMID 16525728
- HEY1: ExTRI2; PMID 16525728
- HEY2: ExTRI2; PMID 16525728
- HEYL (hes related family bHLH transcription factor with YRPW motif like): ExTRI2; PMID 16525728
- HIF1A: ExTRI2 (31 up, 5 down); PMID 14992692, 18268343, 19071119, 21764211, 22908229, 16081065, 28801636, 16867872 and 21 more
- HINFP: ExTRI2, TRRUST (2 up, 0 down); PMID 17826007
- HK2: ExTRI2; PMID 37681309
- HLA-G: ExTRI2; PMID 12183445
- HMGA1: ExTRI2; PMID 17627840, 31300541
- HMGA2: ExTRI2 (2 up, 0 down); PMID 33164305, 26695438
- HMGB1: ExTRI2; PMID 27585400
- HMGCR: ExTRI2 (2 up, 0 down); PMID 31580889
- HNF4A: ExTRI2; PMID 22227283
- HNRNPA1: ExTRI2 (3 up, 0 down); PMID 33457194
- HOXA2: ExTRI2; PMID 24243817
- HOXB9: ExTRI2; PMID 27182052
- HPSE: ExTRI2; PMID 29511351
- HSD11B2: ExTRI2 (2 up, 0 down); PMID 23714681, 32044612
- HSF1: ExTRI2 (4 up, 0 down); PMID 24581496, 28104499, 36075517, 37018978
- HSPA1B: ExTRI2 (3 up, 0 down); PMID 32398948, 36075517
- HSPA4: ExTRI2 (3 up, 0 down); PMID 37820759, 18451878, 18719389, 25312646
- ICAM1: ExTRI2 (8 up, 0 down); PMID 17299794, 24506791, 16024795, 32337534, 19112102, 31619256, 30508726, 11823712
- IFNA4: ExTRI2 (2 up, 0 down); PMID 32111355, 9707562
- IFNB1: ExTRI2 (10 up, 0 down); PMID 35273248, 20660350, 33262417, 28045112, 26807508, 10024886, 26592194, 12604599
- IFNG: ExTRI2, TRRUST (3 up, 0 down); PMID 12836278, 30119248
- IGF2BP3: ExTRI2; PMID 36639675
- IGFBP1: ExTRI2; PMID 35358514, 29453285, 10973497, 15890677
- IGFBP3: ExTRI2, TRRUST (2 up, 0 down); PMID 12200149
- IGKV2D-24: ExTRI2; PMID 16129691
- IL10: ExTRI2; PMID 18760861, 36456744, 33754020, 26857726
- IL12B: ExTRI2, TRRUST (4 up, 1 down); PMID 15482860, 16518544, 15869883
- IL13: ExTRI2; PMID 17166845
- IL16: ExTRI2 (2 up, 0 down); PMID 9990060
- IL17A: ExTRI2 (7 up, 0 down); PMID 34314911, 30009847, 21871655, 30282028, 22244845
- IL18: ExTRI2 (5 up, 0 down); PMID 15543578, 34773548
- IL1B: ExTRI2 (2 up, 1 down); PMID 29091886, 35911694, 37436722
- IL1RN: ExTRI2; PMID 29524150
- IL2: ExTRI2 (5 up, 0 down); PMID 11313336, 12896977, 17227776, 12052865, 27161321
- IL23R: ExTRI2; PMID 26750311
- IL4: ExTRI2; PMID 25037220, 10946277, 31520700
- IL5: ExTRI2, TRRUST; PMID 16922677, 15271374
- IL6: ExTRI2, TRRUST (14 up, 1 down); PMID 19966855, 10542243, 35365985, 19147572, 35896337, 29091886, 18062909, 17617622 and 7 more
- IL9: ExTRI2, IntAct; PMID 26365427, 29339447, 22427656, 29018172, 28002799, 22904310
- INS: ExTRI2 (13 up, 0 down); PMID 9566915, 14701848, 21774670, 15001545, 25496032, 15166251, 15743769, 23927931 and 4 more
- INVS (inversin): NTNU Curated; PMID 17882273
- IQGAP1: ExTRI2; PMID 31536933
- IRF1: ExTRI2 (3 up, 0 down); PMID 10628751, 35902886, 23670564
- IRF4: ExTRI2 (3 up, 2 down); PMID 36456744, 37767768, 38085608, 37033967, 26731516, 27411486
- IRF5: ExTRI2; PMID 28525378
- IRF7: ExTRI2; PMID 15664995
- ISG15: ExTRI2; PMID 12604599
- ISYNA1: ExTRI2 (2 up, 0 down); PMID 30943407, 37033967
- ITGB2: ExTRI2 (4 up, 0 down); PMID 12485937, 16581781
- ITGB3: ExTRI2; PMID 29449539
- IVL: ExTRI2 (3 up, 0 down); PMID 17882273, 21901101, 26918372, 15025563, 20006635
- JMJD6: ExTRI2; PMID 33634984
- JMY (junction mediating and regulatory protein, p53 cofactor): ExTRI2; PMID 29857553
- JUN (Jun proto-oncogene, AP-1 transcription factor subunit): ExTRI2 (19 up, 3 down); PMID 9436983, 10780480, 12903123, 7628451, 12052888, 11296295, 10327051, 8754832 and 5 more
- JUND: ExTRI2 (2 up, 0 down); PMID 16264271
- KCNN3: ExTRI2 (2 up, 0 down); PMID 23792675
- KCNN4: ExTRI2 (2 up, 0 down); PMID 23792675
- KDM3A: ExTRI2 (2 up, 0 down); PMID 20609350, 32522824
- KDR: ExTRI2 (2 up, 0 down); PMID 10864920, 10864919, 35551465
- KHDRBS1: ExTRI2; PMID 30988101
- KIT: ExTRI2 (3 up, 0 down); PMID 30637949, 28442062, 27633918
- KLF13: ExTRI2 (2 up, 0 down); PMID 11748222
- KLF4: ExTRI2 (2 up, 0 down); PMID 35401817, 31982829, 31112333, 27300003
- KLF5 (KLF transcription factor 5): ExTRI2; PMID 14612398, 15668237
- KLK3: ExTRI2, TRRUST (6 up, 0 down); PMID 23884959, 15994976, 12589022, 18487222, 30924641, 16434977, 15833840, 15691881
- KRT14: ExTRI2; PMID 11429405
- KRT16: ExTRI2, TRRUST, SIGNOR (7 up, 0 down); PMID 12954631, 16214953, 17623675
- KRT20: ExTRI2 (2 up, 0 down); PMID 31669559
- LCP2: ExTRI2; PMID 34112215
- LEFTY2: ExTRI2; PMID 23899608
- LEP: ExTRI2 (2 up, 0 down); PMID 11340085, 17653093
- LGALS4: ExTRI2 (2 up, 0 down); PMID 19176525, 16862174
- LINC00393: ExTRI2; PMID 33575113
- LINC00460: ExTRI2; PMID 28939763
- LINC00921: ExTRI2 (3 up, 0 down); PMID 37785040, 37999979
- LINC00941 (long independently transcribed non-coding RNA 941): ExTRI2; PMID 32691935
- LMNA: ExTRI2; PMID 15705864
- LMO2 (LIM domain only 2): ExTRI2; PMID 22072553
- LPIN1: ExTRI2; PMID 23627357
- MAF: ExTRI2; PMID 11943779
- MAFG: ExTRI2; PMID 36654385
- MAGEA11: ExTRI2; PMID 20448036
- MAP2: ExTRI2; PMID 36180906
- MAPK8: ExTRI2; PMID 34914791
- MAT2A: ExTRI2; PMID 21460102
- MBNL1: ExTRI2; PMID 33295096
- MDM2: ExTRI2, TRRUST (13 up, 3 down); PMID 11591713, 26229107, 9070653, 17226766, 9649502, 29706626, 14975762, 12493762 and 3 more
- MEF2C: ExTRI2 (5 up, 0 down); PMID 18086704, 30269375, 11073966, 24750843, 21034749, 24147056
- MELK: ExTRI2 (2 up, 0 down); PMID 37728155
- METTL1: ExTRI2; PMID 37599359
- METTL3: ExTRI2 (3 up, 0 down); PMID 36536495, 35987795, 31582403
- METTL5: ExTRI2; PMID 36602428
- MFN2 (mitofusin 2): ExTRI2 (3 up, 0 down); PMID 20711222
- MGMT: ExTRI2, TRRUST (2 up, 1 down); PMID 22675172, 7715085, 31053733, 10942771, 18089777, 26972001
- MIA: ExTRI2; PMID 15722556
- MIR1246: ExTRI2; PMID 36165173
- MIR150: ExTRI2; PMID 26391398
- MIR215: ExTRI2; PMID 37728154
- MIR29A: ExTRI2; PMID 37989415
- MIR34A: ExTRI2; PMID 22074660
- MIR4256: ExTRI2; PMID 37415735
- MIR596: ExTRI2 (2 up, 0 down); PMID 32943995
- MIR98: ExTRI2; PMID 28078048
- MITF: ExTRI2 (4 up, 1 down); PMID 30910803, 30266801, 32034077
- MMP1: ExTRI2 (11 up, 0 down); PMID 19287485, 15108353, 14550555, 33515544, 20826544, 16569638, 35276441
- MMP2: ExTRI2 (3 up, 0 down); PMID 21629263, 31409371, 21709130
- MMP21: ExTRI2; PMID 35957720
- MMP28: ExTRI2; PMID 20144149
- MMP3: ExTRI2 (3 up, 0 down); PMID 33515544, 35957720
- MMP7: ExTRI2; PMID 35957720
- MMP8: ExTRI2; PMID 35957720
- MMP9: ExTRI2, TRRUST (15 up, 1 down); PMID 18985009, 25904072, 24530506, 17590163, 18443043, 20534877, 27634460, 20333651 and 9 more
- MPL: ExTRI2; PMID 18687690
- MRGPRF: ExTRI2 (2 up, 0 down); PMID 32553609, 12610155
- MSX1: ExTRI2; PMID 11115394
- MSX2: ExTRI2; PMID 17875939, 14551209
- MTOR: ExTRI2; PMID 31729456
- MYB: ExTRI2 (8 up, 5 down); PMID 22072553, 34622806, 10815807, 35406726, 11585920, 34256093, 37082582, 25740244 and 2 more
- MYC: ExTRI2, TRRUST (24 up, 24 down); PMID 19279113, 18542060, 11296295, 19332536, 29069825, 18570961, 22333584, 31223286 and 32 more
- MYF5 (myogenic factor 5): ExTRI2 (4 up, 0 down); PMID 25382872, 14517256, 37663282
- MYH6: ExTRI2; PMID 25101666
- MYH7: ExTRI2; PMID 25797917
- MYH9: ExTRI2; PMID 26476216
- MYL9: ExTRI2; PMID 26476216
- MYOCD: ExTRI2; PMID 23007391, 24096006
- MYOD1: ExTRI2 (8 up, 1 down); PMID 10944526, 23928680, 37663282, 14517256, 10744749, 33441918, 36200826, 18222173 and 2 more
- MYOF: ExTRI2; PMID 36827461
- MYOG: ExTRI2; PMID 37400716, 20213728, 16901893, 19723804
- MYRF: ExTRI2 (2 up, 0 down); PMID 14517256
- NAB2 (NGFI-A binding protein 2): ExTRI2; PMID 36849419
- NANOG: ExTRI2 (4 up, 0 down); PMID 19150979, 25007265, 35177584, 35401817, 24059348, 22787153
- NBN: ExTRI2; PMID 21108945
- NCR3LG1: ExTRI2; PMID 33796404
- NDUFA8: ExTRI2; PMID 38096616
- NEUROD1: ExTRI2 (4 up, 0 down); PMID 11799123, 14752053, 9566915
- NEUROG3 (neurogenin 3): ExTRI2; PMID 12808085
- NFATC1: ExTRI2; PMID 21413932, 20466061
- NFATC2: ExTRI2 (2 up, 0 down); PMID 15380363, 18250452
- NFE2L2: ExTRI2 (6 up, 0 down); PMID 29964168, 23583297, 32057361, 23891677
- NFKB1: ExTRI2, TRRUST (2 up, 0 down); PMID 9560267, 31660072
- NKX2-5: ExTRI2 (3 up, 0 down); PMID 25797917, 21034749, 11073966
- NOS1: ExTRI2, GOA (2 up, 0 down); PMID 23811396
- NOS2: ExTRI2 (9 up, 2 down); PMID 14662860, 29645094, 16609073, 24014650, 18596035, 23454417, 17041221, 17023266 and 3 more
- NOS3: ExTRI2 (2 up, 0 down); PMID 18397880
- NOTCH1: ExTRI2 (2 up, 0 down); PMID 11604511, 31001470, 22100894
- NOTCH3: ExTRI2 (2 up, 0 down); PMID 31001470
- NOX4: ExTRI2 (5 up, 0 down); PMID 32544088, 28574838, 34310992, 27297729
- NOX5: ExTRI2 (3 up, 0 down); PMID 31565149
- NPAS2: ExTRI2; PMID 14645221
- NPEPPS: ExTRI2; PMID 22174411
- NPPA: ExTRI2 (2 up, 0 down); PMID 11705990, 23297412, 17544441
- NPR1: ExTRI2 (5 up, 1 down); PMID 19487584, 24451378, 24714214, 12095686
- NR3C1: ExTRI2 (4 up, 2 down); PMID 28455686, 16186500, 31182584, 10528999, 21730049, 17475479
- NR4A1: ExTRI2 (3 up, 0 down); PMID 10944115, 26647388, 20438716, 30973961, 33421904
- NR5A1: ExTRI2 (2 up, 0 down); PMID 16287857
- NRG1: ExTRI2; PMID 36707514
- NTS: ExTRI2; PMID 33196849
- NUCLEOLIN: ExTRI2; PMID 30291252
- OGT: ExTRI2; PMID 30037904
- ONECUT1: ExTRI2; PMID 16440369
- OPA1: ExTRI2; PMID 28637784
- ORMDL3: ExTRI2 (5 up, 0 down); PMID 37877592, 31536903, 22546552, 23461825
- PAH: ExTRI2; PMID 35675437
- PARP1: ExTRI2, TRRUST (2 up, 0 down); PMID 17065349, 10574992, 30414852
- PAX6: ExTRI2; PMID 16407227, 26879676
- PCK1: ExTRI2 (2 up, 0 down); PMID 21726804, 33672754
- PCNA: ExTRI2, TRRUST (3 up, 1 down); PMID 10618724, 17158882, 12947108, 8093222, 9445010
- PCSK9: ExTRI2 (2 up, 0 down); PMID 32998069
- PDCD1LG2: ExTRI2; PMID 32611724
- PDGFC: ExTRI2; PMID 31004519
- PDX1: ExTRI2 (2 up, 2 down); PMID 19843526, 35409280, 25044225, 26980118
- PEBP1: ExTRI2; PMID 24386147
- PGK1: ExTRI2; PMID 22807441
- PGR: ExTRI2; PMID 25894978, 16109739
- PHGDH: ExTRI2; PMID 34551291
- PHLPP1: ExTRI2; PMID 28322791
- PIK3R1: ExTRI2 (2 up, 0 down); PMID 31660072
- PLA2G1B: ExTRI2 (2 up, 0 down); PMID 21268080, 21520062, 20069553
- PLA2G4A: ExTRI2 (20 up, 0 down); PMID 21702012, 20069553, 26593914, 21520062, 24441870, 27288489, 30832310, 21268080 and 1 more
- PLAGL1 (PLAG1 like zinc finger 1): ExTRI2; PMID 16809786
- PLAT: ExTRI2; PMID 26966581
- PLAU: ExTRI2; PMID 23340304
- PMAIP1: ExTRI2 (3 up, 1 down); PMID 28131915, 37547633, 19797274, 33613771, 33051058
- PNPLA2: ExTRI2; PMID 30367149
- POMC: ExTRI2; PMID 25576055, 22438814
- POSTN: ExTRI2 (2 up, 0 down); PMID 31004519, 38145299
